# HOXA4
Organism: Homo sapiens
Identifier: Q00056
Protein name: Homeobox protein Hox-A4

Regulation collected from pathway and interaction resources:
1. RARA (Retinoic acid receptor alpha) acts on HOXA4 [SPIKE; PMID 16081280]
2. EPAS1 (Endothelial PAS domain-containing protein 1) regulates transcription of HOXA4 [PAZAR; PMID 20061373]
3. RARA (Retinoic acid receptor alpha) induces transcription of HOXA4 [PAZAR, RegNetwork, TFactS, TRED, DoRothEA confidence A; PMID 9636177]
4. TFAP2A (Transcription factor AP-2-alpha) represses transcription of HOXA4 [ENCODE-distal, ExTRI, RegNetwork, TRED, TRRUST, DoRothEA confidence A; PMID 8759021]
5. Transcription factors without a cited paper, each induces transcription of HOXA4: SP1 [TFactS]

Intercellular roles and location: intracellular